UMP biosynthesis via de novo pathway in Neurospora crassa (strain ATCC 24698 / 74-OR23-1A / CBS 708.71 / DSM 1257 / FGSC 987)

Class: Pyrimidine metabolism

Sub-pathway: (S)-dihydroorotate from bicarbonate
Step 1 of 3: Multifunctional protein pyr-3, gene pyr-3, UniProt Q7S8A6, EC 6.3.5.5, 3.5.1.2, 6.3.4.16, 2.1.3.2
  hydrogencarbonate + L-glutamine + 2 ATP + H2O = carbamoyl phosphate + L-glutamate + 2 ADP + phosphate + 2 H(+) [RHEA:18633] PMID:189179, PMID:5432004, PMID:5472708
  L-glutamine + H2O = L-glutamate + NH4(+) [RHEA:15889] PMID:189179, PMID:5432004
  hydrogencarbonate + NH4(+) + 2 ATP = carbamoyl phosphate + 2 ADP + phosphate + 2 H(+) [RHEA:18029] PMID:189179, PMID:5432004
  carbamoyl phosphate + L-aspartate = N-carbamoyl-L-aspartate + phosphate + H(+) [RHEA:20013] PMID:5432004, PMID:5472708
  Cofactors: Mg(2+), Mn(2+)
  Regulation: Both CPSase and ATCase activities are feedback inhibited by the end product UTP.
  Location: Cytoplasm. Nucleus
  Evidence for the pathway: curator inference
Step 2 of 3: Multifunctional protein pyr-3, gene pyr-3, UniProt Q7S8A6, EC 6.3.5.5, 3.5.1.2, 6.3.4.16, 2.1.3.2
  hydrogencarbonate + L-glutamine + 2 ATP + H2O = carbamoyl phosphate + L-glutamate + 2 ADP + phosphate + 2 H(+) [RHEA:18633] PMID:189179, PMID:5432004, PMID:5472708
  L-glutamine + H2O = L-glutamate + NH4(+) [RHEA:15889] PMID:189179, PMID:5432004
  hydrogencarbonate + NH4(+) + 2 ATP = carbamoyl phosphate + 2 ADP + phosphate + 2 H(+) [RHEA:18029] PMID:189179, PMID:5432004
  carbamoyl phosphate + L-aspartate = N-carbamoyl-L-aspartate + phosphate + H(+) [RHEA:20013] PMID:5432004, PMID:5472708
  Cofactors: Mg(2+), Mn(2+)
  Regulation: Both CPSase and ATCase activities are feedback inhibited by the end product UTP.
  Location: Cytoplasm. Nucleus
  Function: Multifunctional protein that encodes the first 2 enzymatic activities of the de novo pyrimidine pathway: carbamoylphosphate synthetase (CPSase; EC 6.3.5.5) and aspartate transcarbamylase (ATCase; EC 2.1.3.2). The CPSase-function is accomplished in 2 steps, by a glutamine-dependent amidotransferase activity (GATase) that binds and cleaves glutamine to produce ammonia, followed by an ammonium-dependent carbamoyl phosphate synthetase, which reacts with the ammonia, hydrogencarbonate and ATP to form carbamoyl phosphate. The endogenously produced carbamoyl phosphate is sequestered and channeled to the ATCase active site. ATCase then catalyzes the formation of carbamoyl-L-aspartate from L-aspartate and carbamoyl phosphate.
  Evidence for the pathway: curator inference

Sub-pathway: UMP from orotate
Step 1 of 2: Orotate phosphoribosyltransferase, gene ura-5, UniProt Q7RVF7, EC 2.4.2.10
  orotidine 5'-phosphate + diphosphate = orotate + 5-phospho-alpha-D-ribose 1-diphosphate [RHEA:10380]
Step 2 of 2: Orotidine 5'-phosphate decarboxylase, gene pyr-4, UniProt P05035, EC 4.1.1.23
  orotidine 5'-phosphate + H(+) = UMP + CO2 [RHEA:11596]
